Equation: alpha-D-galactosyl-(1->3)-1D-myo-inositol + sucrose = raffinose + myo-inositol
Participants:
- alpha-D-galactosyl-(1->3)-1D-myo-inositol [α-D-galactosyl-(1→3)-1D-myo-inositol]: CHEBI:17505; formula C12H22O11, charge 0; SMILES OC[C@H]1O[C@H](O[C@@H]2[C@@H](O)[C@H](O)[C@@H](O)[C@H](O)[C@@H]2O)[C@H](O)[C@@H](O)[C@H]1O
- sucrose: CHEBI:17992; formula C12H22O11, charge 0; SMILES OC[C@H]1O[C@@](CO)(O[C@H]2O[C@H](CO)[C@@H](O)[C@H](O)[C@H]2O)[C@@H](O)[C@@H]1O
- raffinose: CHEBI:16634; formula C18H32O16, charge 0; SMILES OC[C@H]1O[C@H](OC[C@H]2O[C@H](O[C@]3(CO)O[C@H](CO)[C@@H](O)[C@@H]3O)[C@H](O)[C@@H](O)[C@@H]2O)[C@H](O)[C@@H](O)[C@H]1O
- myo-inositol: CHEBI:17268; formula C6H12O6, charge 0; SMILES O[C@H]1[C@H](O)[C@@H](O)[C@H](O)[C@@H](O)[C@H]1O
Reaction SMILES (left to right): OC[C@H]1O[C@H](O[C@@H]2[C@@H](O)[C@H](O)[C@@H](O)[C@H](O)[C@@H]2O)[C@H](O)[C@@H](O)[C@H]1O.OC[C@H]1O[C@@](CO)(O[C@H]2O[C@H](CO)[C@@H](O)[C@H](O)[C@H]2O)[C@@H](O)[C@@H]1O>>OC[C@H]1O[C@H](OC[C@H]2O[C@H](O[C@]3(CO)O[C@H](CO)[C@@H](O)[C@@H]3O)[C@H](O)[C@@H](O)[C@@H]2O)[C@H](O)[C@@H](O)[C@H]1O.O[C@H]1[C@H](O)[C@@H](O)[C@H](O)[C@@H](O)[C@H]1O
Status: approved, chemically balanced.

Enzymes curated in Swiss-Prot (7 proteins, 3 organisms):
- Oryza sativa subsp. japonica (Rice): RFS (Q5VQG4; experimental; PMID:17206375)
- Pisum sativum (Garden pea) (Lathyrus oleraceus): RFS (Q8VWN6; experimental; PMID:12244450)
- Arabidopsis thaliana (Mouse-ear cress): RFS1 (Q84VX0); RFS6 (Q8RX87); RFS2 (Q94A08); RFS5 (Q9FND9); RFS4 (Q9SYJ4)

Literature: PMID:12244450, PMID:17206375

Enzyme classification: EC 2.4.1.82, galactinol--sucrose galactosyltransferase
Gene Ontology function: GO:0047274 galactinol-sucrose galactosyltransferase activity
Cross-references: MetaCyc 2.4.1.82-RXN; KEGG R02411
Rhea entry RHEA:20161.
